N1b-N1c:*-C1a:C1a+C1b-C1a+C1b
KEGG reaction class RC00181 (atom-type changes at the reaction centre, the different atoms and the matched atoms)

## Substrate-product pairs
Sarcosine / N,N-Dimethylglycine
N-Methylornithine lipid / N,N-Dimethylornithine lipid
Protein N6-methyl-L-lysine / Protein N6,N6-dimethyl-L-lysine
N-Methylserotonin / Bufotenine
Citalopram / Demethylcitalopram
N-Methyltyramine / Hordenine
N-Methylethanolamine phosphate / Phosphodimethylethanolamine
Hydroxytamoxifen / Endoxifen
N-Monomethyl-2-aminoethylphosphonate / N-Dimethyl-2-aminoethylphosphonate
Tamoxifen / N-Desmethyltamoxifen
Gramine / (1H-Indol-3-yl)-N-methylmethanamine
Psilocybin / Baeocystin
Phosphatidyl-N-methylethanolamine / Phosphatidyl-N-dimethylethanolamine

## Reactions
N,N-Dimethylglycine + Tetrahydrofolate + Electron-transferring flavoprotein <=> Sarcosine + 5,10-Methylenetetrahydrofolate + Reduced electron-transferring flavoprotein (R01565)
S-Adenosyl-L-methionine + N-Methylornithine lipid <=> S-Adenosyl-L-homocysteine + N,N-Dimethylornithine lipid (R11799)
Protein N6,N6-dimethyl-L-lysine + 2-Oxoglutarate + Oxygen <=> Protein N6-methyl-L-lysine + Succinate + Formaldehyde + CO2 (R09510)
N,N-Dimethylglycine + Tetrahydrofolate + Oxygen <=> Sarcosine + 5,10-Methylenetetrahydrofolate + Hydrogen peroxide (R01564)
S-Adenosyl-L-methionine + N-Methylserotonin <=> S-Adenosyl-L-homocysteine + Bufotenine (R08537)
Citalopram <=> Demethylcitalopram (R08343)
N-Methyltyramine + S-Adenosyl-L-methionine <=> Hordenine + S-Adenosyl-L-homocysteine (R03943)
S-Adenosyl-L-methionine + Sarcosine <=> S-Adenosyl-L-homocysteine + N,N-Dimethylglycine (R07243)
S-Adenosyl-L-methionine + N-Methylethanolamine phosphate <=> S-Adenosyl-L-homocysteine + Phosphodimethylethanolamine (R06868)
Hydroxytamoxifen <=> Endoxifen (R08269)
N-Monomethyl-2-aminoethylphosphonate <=> N-Dimethyl-2-aminoethylphosphonate (R04925)
Tamoxifen <=> N-Desmethyltamoxifen (R08268)
S-Adenosyl-L-methionine + (1H-Indol-3-yl)-N-methylmethanamine <=> S-Adenosyl-L-homocysteine + Gramine (R11699)
Protein N6,N6-dimethyl-L-lysine + Acceptor + H2O <=> Protein N6-methyl-L-lysine + Formaldehyde + Reduced acceptor (R12463)
N,N-Dimethylglycine + 2 Oxidized ferredoxin + H2O <=> Sarcosine + Formaldehyde + 2 Reduced ferredoxin + 2 H+ (R13028)
S-Adenosyl-L-methionine + Protein N6-methyl-L-lysine <=> S-Adenosyl-L-homocysteine + Protein N6,N6-dimethyl-L-lysine (R04866)
S-Adenosyl-L-methionine + Baeocystin <=> S-Adenosyl-L-homocysteine + Psilocybin (R11936)
S-Adenosyl-L-methionine + Phosphatidyl-N-methylethanolamine <=> S-Adenosyl-L-homocysteine + Phosphatidyl-N-dimethylethanolamine (R03424)

## Pathways
Glycine, serine and threonine metabolism (rn00260)
Lysine degradation (rn00310)
Tyrosine metabolism (rn00350)
Phosphonate and phosphinate metabolism (rn00440)
Glycerophospholipid metabolism (rn00564)
One carbon pool by folate (rn00670)
Indole alkaloid biosynthesis (rn00901)
Drug metabolism - cytochrome P450 (rn00982)
Biosynthesis of various plant secondary metabolites (rn00999)
Metabolic pathways (rn01100)
Biosynthesis of secondary metabolites (rn01110)

## Orthologs
dimethylglycine oxidase [EC:1.5.3.10] (K00309)
dimethylglycine dehydrogenase [EC:1.5.8.4] (K00315)
phosphatidyl-N-methylethanolamine N-methyltransferase [EC:2.1.1.71] (K00550)
phosphatidylethanolamine/phosphatidyl-N-methylethanolamine N-methyltransferase [EC:2.1.1.17 2.1.1.71] (K00551)
phosphatidylethanolamine/phosphatidyl-N-methylethanolamine N-methyltransferase [EC:2.1.1.17 2.1.1.71] (K00570)
phosphoethanolamine N-methyltransferase [EC:2.1.1.103] (K05929)
[histone H3]-lysine4 N-trimethyltransferase ASH1L [EC:2.1.1.354] (K06101)
[histone H3]-lysine4 N-trimethyltransferase MLL1 [EC:2.1.1.354] (K09186)
[histone H3]-lysine4 N-trimethyltransferase MLL2 [EC:2.1.1.354] (K09187)
[histone H3]-lysine4 N-trimethyltransferase MLL3 [EC:2.1.1.354] (K09188)
[histone H3]-lysine4 N-trimethyltransferase MLL5 [EC:2.1.1.354] (K09189)
[histone H3]-lysine9 N-trimethyltransferase SUV39H [EC:2.1.1.355] (K11419)
[histone H3]-lysine9 N-trimethyltransferase EHMT [EC:2.1.1.355] (K11420)
[histone H3]-lysine4 N-trimethyltransferase SETD1 [EC:2.1.1.354] (K11422)
[histone H3]-lysine36 N-trimethyltransferase [EC:2.1.1.359] (K11423)
[histone H3]-lysine36 N-dimethyltransferase NSD2 [EC:2.1.1.357] (K11424)
[histone H3]-lysine4 N-dimethyltransferase / [histone H3]-lysine27 N-dimethyltransferase [EC:2.1.1.370 2.1.1.371] (K11425)
[histone H3]-lysine4/36 N-trimethyltransferase SMYD [EC:2.1.1.354 2.1.1.357] (K11426)
[histone H3]-lysine79 N-trimethyltransferase [EC:2.1.1.360] (K11427)
[histone H4]-N-methyl-L-lysine20 N-methyltransferase [EC:2.1.1.362] (K11429)
[histone H3]-lysine27 N-trimethyltransferase EZH2 [EC:2.1.1.356] (K11430)
[histone H3]-lysine9 N-trimethyltransferase PRDM2 [EC:2.1.1.355] (K11432)
[histone H3]-lysine36 N-dimethyltransferase SETMAR [EC:2.1.1.357] (K11433)
[histone H3]-lysine4 N-trimethyltransferase MLL4 [EC:2.1.1.354] (K14959)
[histone H3]-lysine36 N-dimethyltransferase NSD1 [EC:2.1.1.357] (K15588)
[histone H3]-lysine27 N-trimethyltransferase EZH1 [EC:2.1.1.356] (K17451)
cytochrome P450 family 3 subfamily A4 [EC:1.14.13.32 1.14.14.55 1.14.14.56 1.14.14.57 1.14.14.73 1.14.14.-] (K17689)
cytochrome P450 family 2 subfamily D6 [EC:1.14.14.1] (K17712)
cytochrome P450 family 2 subfamily C19 [EC:1.14.14.51 1.14.14.52 1.14.14.53 1.14.14.75 1.14.14.-] (K17721)
[histone H3]-lysine9 N-trimethyltransferase SETDB2 [EC:2.1.1.355] (K18494)
[cytochrome c]-lysine N-methyltransferase [EC:2.1.1.59] (K18804)
calmodulin-lysine N-methyltransferase [EC:2.1.1.60] (K18826)
[histone H3]-lysine4 N-trimethyltransferase PRDM7/9 [EC:2.1.1.354] (K20796)
N,N-dimethylglycine/sarcosine dehydrogenase [EC:1.5.7.3] (K21833)
N,N-dimethylglycine/sarcosine dehydrogenase ferredoxin subunit (K21834)
3-aminomethylindole N-methyltransferase [EC:2.1.1.340] (K21937)
ornithine lipid N-methyltransferase [EC:2.1.1.344] (K22309)
psilocybin synthase [EC:2.1.1.345] (K22436)
[histone H3]-lysine4 N-trimethyltransferase ATXR3 [EC:2.1.1.354] (K22748)
[histone H3]-lysine36 N-trimethyltransferase [EC:2.1.1.359] (K23700)
[histone H3]-lysine9 N-dimethyltransferase [EC:2.1.1.368] (K24405)
[histone H4]-lysine20 N-trimethyltransferase [EC:2.1.1.372] (K24407)
N,N-dimethylglycine/sarcosine catabolism electron transfer flavoprotein subunit alpha (K25960)
N,N-dimethylglycine/sarcosine catabolism electron transfer flavoprotein subunit beta (K25961)
